Pathway figure: Eukaryotic initiation factor 2 (eIF2) signaling pathway
Paper: Comparative and network-based proteomic analysis of low dose ethanol- and lipopolysaccharide-induced macrophages. Abu Hena M. Kamal, et al. PLoS One. 2018;13(2):e0193104. PMC5826526, F5
Automatic matches of the figure's words to Homo sapiens gene names (unchecked): INSR, GRB2, EIF2A, ELF5, EIF5, EIF4E, ELF3, F2, ELL3
Automatic matches of the figure's words to Mus musculus gene names (unchecked): Insr, Grb2, Eif2a, Elf5, Eif5, Eif4e, If4, Elf3, F2, Ell3

Caption: Differential protein expression is denoted as red (upregulated) and green (downregulated). The canonical pathways were generated through the use of IPA (QIAGEN Inc., https://www.qiagenbioinformatics.com/products/ingenuity-pathway-analysis/) (37).
